# Iopronic acid (USAN/INN)
KEGG drug D04585
Also called: Bilimiron (TN)

Properties:
  Formula: C15H18I3NO5
  Exact mass: 672.8319
  Mol weight: 673.02

Efficacy:
  Diagnostic aid (radiopaque medium, cholecystographic)

Cross-references:
  CAS: 37723-78-7
  PubChem: 47206429
  LigandBox: D04585
  J-GLOBAL: J21.234B
